PRDM7: pathway-derived functional interactions
Reactome functional interaction network. Organism: Homo sapiens.

PRDM7 is acted on by [expression control] CTCF.